Cilk1 (MGI:MGI:1934157)
GO-CAM causal activity model. Organism: Mus musculus.

Annotated activities:
- Cilk1 acts causally upstream of or within signal transduction [author statement supported by traceable reference: PMID 10699974]
- Cilk1 has protein serine/threonine kinase activity [direct assay: PMID 10699974]